UDP-N-acetyl-alpha-D-muramoyl-L-alanyl-L-glutamate (cpd34477) in ModelSEED biochemistry

formula C28H39N5O23P2, charge -4, mass 875.583; SMILES CC(=O)N[C@H]1[C@@H](OP(=O)([O-])OP(=O)([O-])OC[C@H]2O[C@@H](n3ccc(=O)[nH]c3=O)[C@H](O)[C@@H]2O)O[C@H](CO)[C@@H](O)[C@@H]1O[C@H](C)C(=O)N[C@@H](C)C(=O)N[C@@H](CCC(=O)[O-])C(=O)[O-]; InChIKey OJZCATPXPWFLHF-AOSDSTFBSA-J

MetaCyc CPD-20749; ChEBI 142725

Formed in:
- ATP + L-Glutamate + UDP-N-acetylmuramoyl-L-alanine <=> ADP + Phosphate + H+ + UDP-N-acetyl-alpha-D-muramoyl-L-alanyl-L-glutamate (rxn47267, EC 6.3.2.aa)
Consumed in:
- H2O + ATP + UDP-N-acetyl-alpha-D-muramoyl-L-alanyl-L-glutamate => PPi + AMP + H+ + UDP-N-acetylmuramoyl-L-alanyl-D-glutamate (rxn41387, EC 5.1.1.e)